Ager (advanced glycosylation end product-specific receptor)
Mus musculus, PhosphoSitePlus regulatory sites

Protein type: Cell cycle regulation; Membrane protein, integral; Motility/polarity/chemotaxis; Receptor, misc.
UniProt: Q62151

Modified sites with a known effect (2):
- S376 phosphorylation: EERKAPEsQEDEEER | function: intracellular localization; phosphorylation | process: DNA repair, induced; carcinogenesis, induced; signaling pathway regulation | PMID 23318458; 28977635; 32338774
- S389 phosphorylation: ERAELNQsEEAEMPE | function: phosphorylation | process: DNA repair, induced | PMID 28977635; 32338774
